Pathway figure: Schematic diagram sketching three well-characterized pathways (3 vertical lanes) in which TGFB plays a role via signaling and/or transactivation/crosstalk and which may act to promote or prevent hypertension
Paper: Hypertension and the roles of the 9p21.3 risk locus: Classic findings and new association data. Juan E. Gallo, et al. Int J Cardiol Hypertens. 2020 Dec;7:100050. PMC7491459, F3
Candidate Homo sapiens genes, from OCR of the figure and alias matching: ACE, TGFB1, EMILIN1, TGFBRAP1, HBEGF, ADAM17, EGFR, SMAD3, SMAD2

Caption: Schematic diagram sketching three well-characterized pathways (3 vertical lanes) in which TGFβ plays a role via signaling and/or transactivation/crosstalk and which may act to promote or prevent hypertension. At the top of each lane, preparation steps needed for a master product that is essential for the pathway's activation are summarized. Asterisks and daggers indicate gene products for which common SNPs in the gene or its vicinity have been reported to be associated with blood pressure or hypertension in ref. [,] (∗; (∗) for pathway) or have been reviewed as being associated with BP or hypertension in ref. [] (†). Dashed horizontal arrows indicate experimentally observed or hypothesized crosstalk/transactivation between pathways (not just receptors). Not shown, for simplicity, is another potentially relevant system, descending alongside the classic RAS pathway at left, namely the ‘nonclassical’ RAS, composed primarily of the AngII/Ang III-AT2R pathway and the ACE2-Ang-(1–7)-AT7R axis [], which generally counteracts the effects of a stimulated classic Ang II-AT1R axis as shown in the Figure, and which is currently of great interest for understanding and possibly treating the Covid-19 disease [].
